Organism: Homo sapiens

Regulation collected from pathway and interaction resources:
Signalling regulators without a cited paper, each activates [this gene product]: ZNF202 [Wang]
POU5F1 (POU domain, class 5, transcription factor 1) represses transcription of [this gene product] [ExTRI, IntAct, NTNU.Curated, SIGNOR, DoRothEA confidence D; PMID 19736317, 22795133]
EZH2 (Histone-lysine N-methyltransferase EZH2) induces transcription of [this gene product] [IntAct; PMID 27728805]
NANOG (Homeobox protein NANOG) represses transcription of [this gene product] [SIGNOR; PMID 22795133]
SALL4 (Sal-like protein 4) induces transcription of [this gene product] [Pavlidis2021; PMID 25851587]
hsa-miR-1228-3p targets the mRNA of [this gene product] [miRTarBase; PMID 34006305]
hsa-miR-200a-5p targets the mRNA of [this gene product] [miRTarBase; PMID 26277621]
hsa-miR-21 targets the mRNA of [this gene product] [miRTarBase; PMID 32236579]
hsa-miR-335 targets the mRNA of [this gene product] [miRTarBase; PMID 24449834]

Intercellular roles and location: intracellular

Target: SOX17
Identifier: Q9H6I2
Protein name: Transcription factor SOX-17